Deoxycholic Acid (part 5 of 11)
Homo sapiens, Comparative Toxicogenomics Database, MeSH D003840

- [Glycochenodeoxycholic Acid co-treated with Deoxycholic Acid co-treated with Chenodeoxycholic Acid co-treated with Glycodeoxycholic Acid co-treated with Glycocholic Acid co-treated with Tartrazine] results in decreased expression of DNAJC9 mRNA (PMID 33819548)
- [Tartrazine co-treated with Glycochenodeoxycholic Acid co-treated with Deoxycholic Acid co-treated with Chenodeoxycholic Acid co-treated with Glycodeoxycholic Acid co-treated with Glycocholic Acid] results in increased expression of DNER mRNA (PMID 34589561)
- [6-hydroxy-5-((p- sulfophenyl)azo)-2-naphthalenesulfonic acid disodium salt co-treated with Glycochenodeoxycholic Acid co-treated with Deoxycholic Acid co-treated with Chenodeoxycholic Acid co-treated with Glycodeoxycholic Acid co-treated with Glycocholic Acid] results in decreased expression of DPT mRNA (PMID 34589561)
- [Tartrazine co-treated with Glycochenodeoxycholic Acid co-treated with Deoxycholic Acid co-treated with Chenodeoxycholic Acid co-treated with Glycodeoxycholic Acid co-treated with Glycocholic Acid] results in increased expression of EBI3 mRNA (PMID 34589561)
- Deoxycholic Acid results in decreased glycosylation of and results in decreased expression of EGFR protein (PMID 22223758)
- EGFR protein results in decreased susceptibility to Deoxycholic Acid (PMID 12507930)
- Erlotinib Hydrochloride promotes the reaction [Deoxycholic Acid results in decreased glycosylation of and results in decreased expression of EGFR protein] (PMID 22223758)
- Ursodeoxycholic Acid inhibits the reaction [Deoxycholic Acid results in increased phosphorylation of EGFR protein] (PMID 14747693)
- [6-hydroxy-5-((p- sulfophenyl)azo)-2-naphthalenesulfonic acid disodium salt co-treated with Glycochenodeoxycholic Acid co-treated with Deoxycholic Acid co-treated with Chenodeoxycholic Acid co-treated with Glycodeoxycholic Acid co-treated with Glycocholic Acid] results in decreased expression of EGR2 mRNA (PMID 34589561)
- [Glycochenodeoxycholic Acid co-treated with Deoxycholic Acid co-treated with Chenodeoxycholic Acid co-treated with Glycodeoxycholic Acid co-treated with Glycocholic Acid co-treated with 6-hydroxy-5-((p- sulfophenyl)azo)-2-naphthalenesulfonic acid disodium salt] results in increased expression of EIF2AK3 mRNA (PMID 33819548)
- [Glycochenodeoxycholic Acid co-treated with Deoxycholic Acid co-treated with Chenodeoxycholic Acid co-treated with Glycodeoxycholic Acid co-treated with Glycocholic Acid co-treated with Tartrazine] results in increased expression of EIF2AK3 mRNA (PMID 33819548)
- [Cyclosporine co-treated with Glycochenodeoxycholic Acid co-treated with Deoxycholic Acid co-treated with Chenodeoxycholic Acid co-treated with Glycodeoxycholic Acid co-treated with Glycocholic Acid] results in decreased expression of ENC1 mRNA (PMID 32152650)
- [nefazodone co-treated with Glycochenodeoxycholic Acid co-treated with Deoxycholic Acid co-treated with Chenodeoxycholic Acid co-treated with Glycodeoxycholic Acid co-treated with Glycocholic Acid] results in decreased expression of ENC1 mRNA (PMID 32152650)
- [Atazanavir Sulfate co-treated with Glycochenodeoxycholic Acid co-treated with Deoxycholic Acid co-treated with Chenodeoxycholic Acid co-treated with Glycodeoxycholic Acid co-treated with Glycocholic Acid] results in decreased expression of EPHX1 mRNA (PMID 32152650)
- [Cyclosporine co-treated with Glycochenodeoxycholic Acid co-treated with Deoxycholic Acid co-treated with Chenodeoxycholic Acid co-treated with Glycodeoxycholic Acid co-treated with Glycocholic Acid] results in decreased expression of EPHX1 mRNA (PMID 32152650)
- [nefazodone co-treated with Glycochenodeoxycholic Acid co-treated with Deoxycholic Acid co-treated with Chenodeoxycholic Acid co-treated with Glycodeoxycholic Acid co-treated with Glycocholic Acid] results in decreased expression of EPHX1 mRNA (PMID 32152650)
- [Triclosan co-treated with Glycochenodeoxycholic Acid co-treated with Deoxycholic Acid co-treated with Chenodeoxycholic Acid co-treated with Glycodeoxycholic Acid co-treated with Glycocholic Acid] results in increased expression of EPSTI1 mRNA (PMID 34589561)
- [Glycochenodeoxycholic Acid co-treated with Deoxycholic Acid co-treated with Chenodeoxycholic Acid co-treated with Glycodeoxycholic Acid co-treated with Glycocholic Acid] results in decreased expression of ETNPPL mRNA (PMID 34589561)
- [Triclosan co-treated with Glycochenodeoxycholic Acid co-treated with Deoxycholic Acid co-treated with Chenodeoxycholic Acid co-treated with Glycodeoxycholic Acid co-treated with Glycocholic Acid] results in decreased expression of ETNPPL mRNA (PMID 34589561)
- [Tartrazine co-treated with Glycochenodeoxycholic Acid co-treated with Deoxycholic Acid co-treated with Chenodeoxycholic Acid co-treated with Glycodeoxycholic Acid co-treated with Glycocholic Acid] results in increased expression of EVI2B mRNA (PMID 34589561)
- [Tartrazine co-treated with Glycochenodeoxycholic Acid co-treated with Deoxycholic Acid co-treated with Chenodeoxycholic Acid co-treated with Glycodeoxycholic Acid co-treated with Glycocholic Acid] results in decreased expression of F13B mRNA (PMID 34589561)
- [Tartrazine co-treated with Glycochenodeoxycholic Acid co-treated with Deoxycholic Acid co-treated with Chenodeoxycholic Acid co-treated with Glycodeoxycholic Acid co-treated with Glycocholic Acid] results in decreased expression of F9 mRNA (PMID 34589561)
- [Acetaminophen co-treated with Glycochenodeoxycholic Acid co-treated with Deoxycholic Acid co-treated with Chenodeoxycholic Acid co-treated with Glycodeoxycholic Acid co-treated with Glycocholic Acid] results in decreased expression of FABP1 mRNA (PMID 34589561)
- [Tartrazine co-treated with Glycochenodeoxycholic Acid co-treated with Deoxycholic Acid co-treated with Chenodeoxycholic Acid co-treated with Glycodeoxycholic Acid co-treated with Glycocholic Acid] results in decreased expression of FABP1 mRNA (PMID 34589561)
- [Glycochenodeoxycholic Acid co-treated with Deoxycholic Acid co-treated with Chenodeoxycholic Acid co-treated with Glycodeoxycholic Acid co-treated with Glycocholic Acid] results in increased expression of FABP4 mRNA (PMID 34589561)
- [6-hydroxy-5-((p- sulfophenyl)azo)-2-naphthalenesulfonic acid disodium salt co-treated with Glycochenodeoxycholic Acid co-treated with Deoxycholic Acid co-treated with Chenodeoxycholic Acid co-treated with Glycodeoxycholic Acid co-treated with Glycocholic Acid] results in decreased expression of FAM111B mRNA (PMID 34589561)
- [Glycochenodeoxycholic Acid co-treated with Deoxycholic Acid co-treated with Chenodeoxycholic Acid co-treated with Glycodeoxycholic Acid co-treated with Glycocholic Acid] results in increased expression of FETUB mRNA (PMID 34589561)
- [Triclosan co-treated with Glycochenodeoxycholic Acid co-treated with Deoxycholic Acid co-treated with Chenodeoxycholic Acid co-treated with Glycodeoxycholic Acid co-treated with Glycocholic Acid] results in increased expression of FETUB mRNA (PMID 34589561)
- [Acetaminophen co-treated with Glycochenodeoxycholic Acid co-treated with Deoxycholic Acid co-treated with Chenodeoxycholic Acid co-treated with Glycodeoxycholic Acid co-treated with Glycocholic Acid] results in decreased expression of FGA mRNA (PMID 34589561)
- [Deoxycholic Acid results in increased activity of NR1H4 protein] which binds to FGF19 promoter (PMID 22561792)
- [[Deoxycholic Acid results in increased activity of NR1H4 protein] which binds to FGF19 promoter] which results in increased expression of FGF19 mRNA (PMID 22561792, 22561792)
- [6-hydroxy-5-((p- sulfophenyl)azo)-2-naphthalenesulfonic acid disodium salt co-treated with Glycochenodeoxycholic Acid co-treated with Deoxycholic Acid co-treated with Chenodeoxycholic Acid co-treated with Glycodeoxycholic Acid co-treated with Glycocholic Acid] results in increased expression of FHL1 mRNA (PMID 34589561)
- [Atazanavir Sulfate co-treated with Glycochenodeoxycholic Acid co-treated with Deoxycholic Acid co-treated with Chenodeoxycholic Acid co-treated with Glycodeoxycholic Acid co-treated with Glycocholic Acid] results in decreased expression of FKBP5 mRNA (PMID 32152650)
- [Cyclosporine co-treated with Glycochenodeoxycholic Acid co-treated with Deoxycholic Acid co-treated with Chenodeoxycholic Acid co-treated with Glycodeoxycholic Acid co-treated with Glycocholic Acid] results in decreased expression of FKBP5 mRNA (PMID 32152650)
- [nefazodone co-treated with Glycochenodeoxycholic Acid co-treated with Deoxycholic Acid co-treated with Chenodeoxycholic Acid co-treated with Glycodeoxycholic Acid co-treated with Glycocholic Acid] results in decreased expression of FKBP5 mRNA (PMID 32152650)
- [Cyclosporine co-treated with Glycochenodeoxycholic Acid co-treated with Deoxycholic Acid co-treated with Chenodeoxycholic Acid co-treated with Glycodeoxycholic Acid co-treated with Glycocholic Acid] results in decreased expression of FMO1 mRNA (PMID 32152650)
- [Glycochenodeoxycholic Acid co-treated with Deoxycholic Acid co-treated with Chenodeoxycholic Acid co-treated with Glycodeoxycholic Acid co-treated with Glycocholic Acid co-treated with 6-hydroxy-5-((p- sulfophenyl)azo)-2-naphthalenesulfonic acid disodium salt] results in decreased expression of FMO1 mRNA (PMID 33819548)
- [Glycochenodeoxycholic Acid co-treated with Deoxycholic Acid co-treated with Chenodeoxycholic Acid co-treated with Glycodeoxycholic Acid co-treated with Glycocholic Acid co-treated with Acetaminophen] results in decreased expression of FMO1 mRNA (PMID 33819548)
- [Glycochenodeoxycholic Acid co-treated with Deoxycholic Acid co-treated with Chenodeoxycholic Acid co-treated with Glycodeoxycholic Acid co-treated with Glycocholic Acid co-treated with Tartrazine] results in decreased expression of FMO1 mRNA (PMID 33819548)
- [Glycochenodeoxycholic Acid co-treated with Deoxycholic Acid co-treated with Chenodeoxycholic Acid co-treated with Glycodeoxycholic Acid co-treated with Glycocholic Acid co-treated with Triclosan] results in decreased expression of FMO1 mRNA (PMID 33819548)
- [Glycochenodeoxycholic Acid co-treated with Deoxycholic Acid co-treated with Chenodeoxycholic Acid co-treated with Glycodeoxycholic Acid co-treated with Glycocholic Acid] results in decreased expression of FMO1 mRNA (PMID 33819548)
- [nefazodone co-treated with Glycochenodeoxycholic Acid co-treated with Deoxycholic Acid co-treated with Chenodeoxycholic Acid co-treated with Glycodeoxycholic Acid co-treated with Glycocholic Acid] results in decreased expression of FMO1 mRNA (PMID 32152650)
- [Glycochenodeoxycholic Acid co-treated with Deoxycholic Acid co-treated with Chenodeoxycholic Acid co-treated with Glycodeoxycholic Acid co-treated with Glycocholic Acid] results in increased expression of FNDC5 mRNA (PMID 34589561)
- [Atazanavir Sulfate co-treated with Glycochenodeoxycholic Acid co-treated with Deoxycholic Acid co-treated with Chenodeoxycholic Acid co-treated with Glycodeoxycholic Acid co-treated with Glycocholic Acid] results in increased expression of FOSL1 mRNA (PMID 32152650)
- [Cyclosporine co-treated with Glycochenodeoxycholic Acid co-treated with Deoxycholic Acid co-treated with Chenodeoxycholic Acid co-treated with Glycodeoxycholic Acid co-treated with Glycocholic Acid] results in increased expression of FOSL1 mRNA (PMID 32152650)
- [nefazodone co-treated with Glycochenodeoxycholic Acid co-treated with Deoxycholic Acid co-treated with Chenodeoxycholic Acid co-treated with Glycodeoxycholic Acid co-treated with Glycocholic Acid] results in increased expression of FOSL1 mRNA (PMID 32152650)
- [Glycochenodeoxycholic Acid co-treated with Deoxycholic Acid co-treated with Chenodeoxycholic Acid co-treated with Glycodeoxycholic Acid co-treated with Glycocholic Acid co-treated with 6-hydroxy-5-((p- sulfophenyl)azo)-2-naphthalenesulfonic acid disodium salt] results in increased expression of FTH1 mRNA (PMID 33819548)
- [Glycochenodeoxycholic Acid co-treated with Deoxycholic Acid co-treated with Chenodeoxycholic Acid co-treated with Glycodeoxycholic Acid co-treated with Glycocholic Acid co-treated with Acetaminophen] results in increased expression of FTH1 mRNA (PMID 33819548)
- [Glycochenodeoxycholic Acid co-treated with Deoxycholic Acid co-treated with Chenodeoxycholic Acid co-treated with Glycodeoxycholic Acid co-treated with Glycocholic Acid co-treated with Tartrazine] results in increased expression of FTH1 mRNA (PMID 33819548)
- [Tartrazine co-treated with Glycochenodeoxycholic Acid co-treated with Deoxycholic Acid co-treated with Chenodeoxycholic Acid co-treated with Glycodeoxycholic Acid co-treated with Glycocholic Acid] results in decreased expression of G6PC mRNA (PMID 34589561)
- [Acetaminophen co-treated with Glycochenodeoxycholic Acid co-treated with Deoxycholic Acid co-treated with Chenodeoxycholic Acid co-treated with Glycodeoxycholic Acid co-treated with Glycocholic Acid] results in decreased expression of GBA3 mRNA (PMID 34589561)
- [Tartrazine co-treated with Glycochenodeoxycholic Acid co-treated with Deoxycholic Acid co-treated with Chenodeoxycholic Acid co-treated with Glycodeoxycholic Acid co-treated with Glycocholic Acid] results in decreased expression of GBA3 mRNA (PMID 34589561)
- [Deoxycholic Acid results in increased activity of NFE2L2 protein] which results in increased expression of GCLC mRNA (PMID 17724089)
- [Deoxycholic Acid results in increased activity of NFE2L2 protein] which results in increased expression of GCLM mRNA (PMID 17724089)
- [Glycochenodeoxycholic Acid co-treated with Deoxycholic Acid co-treated with Chenodeoxycholic Acid co-treated with Glycodeoxycholic Acid co-treated with Glycocholic Acid co-treated with 6-hydroxy-5-((p- sulfophenyl)azo)-2-naphthalenesulfonic acid disodium salt] results in increased expression of GCLM mRNA (PMID 33819548)
- [Glycochenodeoxycholic Acid co-treated with Deoxycholic Acid co-treated with Chenodeoxycholic Acid co-treated with Glycodeoxycholic Acid co-treated with Glycocholic Acid co-treated with Acetaminophen] results in increased expression of GCLM mRNA (PMID 33819548)
- [Glycochenodeoxycholic Acid co-treated with Deoxycholic Acid co-treated with Chenodeoxycholic Acid co-treated with Glycodeoxycholic Acid co-treated with Glycocholic Acid co-treated with Tartrazine] results in increased expression of GCLM mRNA (PMID 33819548)
- [Glycochenodeoxycholic Acid co-treated with Deoxycholic Acid co-treated with Chenodeoxycholic Acid co-treated with Glycodeoxycholic Acid co-treated with Glycocholic Acid co-treated with Atazanavir Sulfate] results in increased expression of GGT1 mRNA (PMID 33819548)
- [Glycochenodeoxycholic Acid co-treated with Deoxycholic Acid co-treated with Chenodeoxycholic Acid co-treated with Glycodeoxycholic Acid co-treated with Glycocholic Acid co-treated with Cyclosporine] results in increased expression of GGT1 mRNA (PMID 33819548)
- [Glycochenodeoxycholic Acid co-treated with Deoxycholic Acid co-treated with Chenodeoxycholic Acid co-treated with Glycodeoxycholic Acid co-treated with Glycocholic Acid co-treated with nefazodone] results in increased expression of GGT1 mRNA (PMID 33819548)
- [Glycochenodeoxycholic Acid co-treated with Deoxycholic Acid co-treated with Chenodeoxycholic Acid co-treated with Glycodeoxycholic Acid co-treated with Glycocholic Acid co-treated with Acetaminophen] results in decreased expression of GJB1 mRNA (PMID 33819548)
- [Glycochenodeoxycholic Acid co-treated with Deoxycholic Acid co-treated with Chenodeoxycholic Acid co-treated with Glycodeoxycholic Acid co-treated with Glycocholic Acid co-treated with Atazanavir Sulfate] results in decreased expression of GJB1 mRNA (PMID 33819548)
- [Glycochenodeoxycholic Acid co-treated with Deoxycholic Acid co-treated with Chenodeoxycholic Acid co-treated with Glycodeoxycholic Acid co-treated with Glycocholic Acid co-treated with Cyclosporine] results in decreased expression of GJB1 mRNA (PMID 33819548)
- [Glycochenodeoxycholic Acid co-treated with Deoxycholic Acid co-treated with Chenodeoxycholic Acid co-treated with Glycodeoxycholic Acid co-treated with Glycocholic Acid co-treated with nefazodone] results in decreased expression of GJB1 mRNA (PMID 33819548)
- [Glycochenodeoxycholic Acid co-treated with Deoxycholic Acid co-treated with Chenodeoxycholic Acid co-treated with Glycodeoxycholic Acid co-treated with Glycocholic Acid co-treated with 6-hydroxy-5-((p- sulfophenyl)azo)-2-naphthalenesulfonic acid disodium salt] results in decreased expression of GJB2 mRNA (PMID 33819548)
- [Glycochenodeoxycholic Acid co-treated with Deoxycholic Acid co-treated with Chenodeoxycholic Acid co-treated with Glycodeoxycholic Acid co-treated with Glycocholic Acid co-treated with Acetaminophen] results in decreased expression of GJB2 mRNA (PMID 33819548)
- [Glycochenodeoxycholic Acid co-treated with Deoxycholic Acid co-treated with Chenodeoxycholic Acid co-treated with Glycodeoxycholic Acid co-treated with Glycocholic Acid co-treated with Cyclosporine] results in decreased expression of GJB2 mRNA (PMID 33819548)
- [Glycochenodeoxycholic Acid co-treated with Deoxycholic Acid co-treated with Chenodeoxycholic Acid co-treated with Glycodeoxycholic Acid co-treated with Glycocholic Acid co-treated with nefazodone] results in decreased expression of GJB2 mRNA (PMID 33819548)
- [Glycochenodeoxycholic Acid co-treated with Deoxycholic Acid co-treated with Chenodeoxycholic Acid co-treated with Glycodeoxycholic Acid co-treated with Glycocholic Acid co-treated with Tartrazine] results in decreased expression of GJB2 mRNA (PMID 33819548)
- [Glycochenodeoxycholic Acid co-treated with Deoxycholic Acid co-treated with Chenodeoxycholic Acid co-treated with Glycodeoxycholic Acid co-treated with Glycocholic Acid co-treated with Acetaminophen] results in decreased expression of GK mRNA (PMID 33819548)
- [Glycochenodeoxycholic Acid co-treated with Deoxycholic Acid co-treated with Chenodeoxycholic Acid co-treated with Glycodeoxycholic Acid co-treated with Glycocholic Acid co-treated with Atazanavir Sulfate] results in increased expression of GK mRNA (PMID 33819548)
- [Glycochenodeoxycholic Acid co-treated with Deoxycholic Acid co-treated with Chenodeoxycholic Acid co-treated with Glycodeoxycholic Acid co-treated with Glycocholic Acid co-treated with Cyclosporine] results in increased expression of GK mRNA (PMID 33819548)
- [Glycochenodeoxycholic Acid co-treated with Deoxycholic Acid co-treated with Chenodeoxycholic Acid co-treated with Glycodeoxycholic Acid co-treated with Glycocholic Acid co-treated with nefazodone] results in increased expression of GK mRNA (PMID 33819548)
- [Triclosan co-treated with Glycochenodeoxycholic Acid co-treated with Deoxycholic Acid co-treated with Chenodeoxycholic Acid co-treated with Glycodeoxycholic Acid co-treated with Glycocholic Acid] results in decreased expression of GLYAT mRNA (PMID 34589561)
- [Glycochenodeoxycholic Acid co-treated with Deoxycholic Acid co-treated with Chenodeoxycholic Acid co-treated with Glycodeoxycholic Acid co-treated with Glycocholic Acid] results in increased expression of GNA13 mRNA (PMID 34589561)
- [Acetaminophen co-treated with Glycochenodeoxycholic Acid co-treated with Deoxycholic Acid co-treated with Chenodeoxycholic Acid co-treated with Glycodeoxycholic Acid co-treated with Glycocholic Acid] results in increased expression of GOLGA2P10 mRNA (PMID 34589561)
- [Acetaminophen co-treated with Glycochenodeoxycholic Acid co-treated with Deoxycholic Acid co-treated with Chenodeoxycholic Acid co-treated with Glycodeoxycholic Acid co-treated with Glycocholic Acid] results in increased expression of GPC5 mRNA (PMID 34589561)
- [Glycochenodeoxycholic Acid co-treated with Deoxycholic Acid co-treated with Chenodeoxycholic Acid co-treated with Glycodeoxycholic Acid co-treated with Glycocholic Acid] results in increased expression of GPLD1 mRNA (PMID 34589561)
- [Tartrazine co-treated with Glycochenodeoxycholic Acid co-treated with Deoxycholic Acid co-treated with Chenodeoxycholic Acid co-treated with Glycodeoxycholic Acid co-treated with Glycocholic Acid] results in decreased expression of GPR88 mRNA (PMID 34589561)
- [Glycochenodeoxycholic Acid co-treated with Deoxycholic Acid co-treated with Chenodeoxycholic Acid co-treated with Glycodeoxycholic Acid co-treated with Glycocholic Acid co-treated with 6-hydroxy-5-((p- sulfophenyl)azo)-2-naphthalenesulfonic acid disodium salt] results in increased expression of GPRC5B mRNA (PMID 33819548)
- [Glycochenodeoxycholic Acid co-treated with Deoxycholic Acid co-treated with Chenodeoxycholic Acid co-treated with Glycodeoxycholic Acid co-treated with Glycocholic Acid co-treated with Atazanavir Sulfate] results in increased expression of GPRC5B mRNA (PMID 33819548)
- [Glycochenodeoxycholic Acid co-treated with Deoxycholic Acid co-treated with Chenodeoxycholic Acid co-treated with Glycodeoxycholic Acid co-treated with Glycocholic Acid co-treated with Cyclosporine] results in decreased expression of GPRC5B mRNA (PMID 33819548)
- [Glycochenodeoxycholic Acid co-treated with Deoxycholic Acid co-treated with Chenodeoxycholic Acid co-treated with Glycodeoxycholic Acid co-treated with Glycocholic Acid co-treated with nefazodone] results in increased expression of GPRC5B mRNA (PMID 33819548)
- [Glycochenodeoxycholic Acid co-treated with Deoxycholic Acid co-treated with Chenodeoxycholic Acid co-treated with Glycodeoxycholic Acid co-treated with Glycocholic Acid co-treated with Tartrazine] results in increased expression of GPRC5B mRNA (PMID 33819548)
- [Atazanavir Sulfate co-treated with Glycochenodeoxycholic Acid co-treated with Deoxycholic Acid co-treated with Chenodeoxycholic Acid co-treated with Glycodeoxycholic Acid co-treated with Glycocholic Acid] results in decreased expression of GPX2 mRNA (PMID 32152650)
- [Glycochenodeoxycholic Acid co-treated with Deoxycholic Acid co-treated with Chenodeoxycholic Acid co-treated with Glycodeoxycholic Acid co-treated with Glycocholic Acid co-treated with 6-hydroxy-5-((p- sulfophenyl)azo)-2-naphthalenesulfonic acid disodium salt] results in decreased expression of GPX2 mRNA (PMID 33819548)
- [Glycochenodeoxycholic Acid co-treated with Deoxycholic Acid co-treated with Chenodeoxycholic Acid co-treated with Glycodeoxycholic Acid co-treated with Glycocholic Acid co-treated with Acetaminophen] results in decreased expression of GPX2 mRNA (PMID 33819548)
- [Glycochenodeoxycholic Acid co-treated with Deoxycholic Acid co-treated with Chenodeoxycholic Acid co-treated with Glycodeoxycholic Acid co-treated with Glycocholic Acid co-treated with Atazanavir Sulfate] results in decreased expression of GPX2 mRNA (PMID 33819548)
- [Glycochenodeoxycholic Acid co-treated with Deoxycholic Acid co-treated with Chenodeoxycholic Acid co-treated with Glycodeoxycholic Acid co-treated with Glycocholic Acid co-treated with Cyclosporine] results in decreased expression of GPX2 mRNA (PMID 33819548)
- [Glycochenodeoxycholic Acid co-treated with Deoxycholic Acid co-treated with Chenodeoxycholic Acid co-treated with Glycodeoxycholic Acid co-treated with Glycocholic Acid co-treated with nefazodone] results in decreased expression of GPX2 mRNA (PMID 33819548)
- [nefazodone co-treated with Glycochenodeoxycholic Acid co-treated with Deoxycholic Acid co-treated with Chenodeoxycholic Acid co-treated with Glycodeoxycholic Acid co-treated with Glycocholic Acid] results in decreased expression of GPX2 mRNA (PMID 32152650)
- [Atazanavir Sulfate co-treated with Glycochenodeoxycholic Acid co-treated with Deoxycholic Acid co-treated with Chenodeoxycholic Acid co-treated with Glycodeoxycholic Acid co-treated with Glycocholic Acid] results in decreased expression of GSTA1 mRNA (PMID 32152650)
- [Cyclosporine co-treated with Glycochenodeoxycholic Acid co-treated with Deoxycholic Acid co-treated with Chenodeoxycholic Acid co-treated with Glycodeoxycholic Acid co-treated with Glycocholic Acid] results in decreased expression of GSTA1 mRNA (PMID 32152650)
- [Glycochenodeoxycholic Acid co-treated with Deoxycholic Acid co-treated with Chenodeoxycholic Acid co-treated with Glycodeoxycholic Acid co-treated with Glycocholic Acid co-treated with 6-hydroxy-5-((p- sulfophenyl)azo)-2-naphthalenesulfonic acid disodium salt] results in decreased expression of GSTA1 mRNA (PMID 33819548)
- [Glycochenodeoxycholic Acid co-treated with Deoxycholic Acid co-treated with Chenodeoxycholic Acid co-treated with Glycodeoxycholic Acid co-treated with Glycocholic Acid co-treated with Acetaminophen] results in decreased expression of GSTA1 mRNA (PMID 33819548)
- [Glycochenodeoxycholic Acid co-treated with Deoxycholic Acid co-treated with Chenodeoxycholic Acid co-treated with Glycodeoxycholic Acid co-treated with Glycocholic Acid co-treated with Tartrazine] results in decreased expression of GSTA1 mRNA (PMID 33819548)
- [Glycochenodeoxycholic Acid co-treated with Deoxycholic Acid co-treated with Chenodeoxycholic Acid co-treated with Glycodeoxycholic Acid co-treated with Glycocholic Acid co-treated with Triclosan] results in decreased expression of GSTA1 mRNA (PMID 33819548)
- [Glycochenodeoxycholic Acid co-treated with Deoxycholic Acid co-treated with Chenodeoxycholic Acid co-treated with Glycodeoxycholic Acid co-treated with Glycocholic Acid] results in decreased expression of GSTA1 mRNA (PMID 33819548)
- [nefazodone co-treated with Glycochenodeoxycholic Acid co-treated with Deoxycholic Acid co-treated with Chenodeoxycholic Acid co-treated with Glycodeoxycholic Acid co-treated with Glycocholic Acid] results in decreased expression of GSTA1 mRNA (PMID 32152650)
- [Atazanavir Sulfate co-treated with Glycochenodeoxycholic Acid co-treated with Deoxycholic Acid co-treated with Chenodeoxycholic Acid co-treated with Glycodeoxycholic Acid co-treated with Glycocholic Acid] results in decreased expression of GSTA3 mRNA (PMID 32152650)
- [Cyclosporine co-treated with Glycochenodeoxycholic Acid co-treated with Deoxycholic Acid co-treated with Chenodeoxycholic Acid co-treated with Glycodeoxycholic Acid co-treated with Glycocholic Acid] results in decreased expression of GSTA3 mRNA (PMID 32152650)
- [Glycochenodeoxycholic Acid co-treated with Deoxycholic Acid co-treated with Chenodeoxycholic Acid co-treated with Glycodeoxycholic Acid co-treated with Glycocholic Acid co-treated with 6-hydroxy-5-((p- sulfophenyl)azo)-2-naphthalenesulfonic acid disodium salt] results in decreased expression of GSTA3 mRNA (PMID 33819548)
- [Glycochenodeoxycholic Acid co-treated with Deoxycholic Acid co-treated with Chenodeoxycholic Acid co-treated with Glycodeoxycholic Acid co-treated with Glycocholic Acid co-treated with Acetaminophen] results in decreased expression of GSTA3 mRNA (PMID 33819548)
- [Glycochenodeoxycholic Acid co-treated with Deoxycholic Acid co-treated with Chenodeoxycholic Acid co-treated with Glycodeoxycholic Acid co-treated with Glycocholic Acid co-treated with Tartrazine] results in decreased expression of GSTA3 mRNA (PMID 33819548)
- [Glycochenodeoxycholic Acid co-treated with Deoxycholic Acid co-treated with Chenodeoxycholic Acid co-treated with Glycodeoxycholic Acid co-treated with Glycocholic Acid co-treated with Triclosan] results in decreased expression of GSTA3 mRNA (PMID 33819548)
- [Glycochenodeoxycholic Acid co-treated with Deoxycholic Acid co-treated with Chenodeoxycholic Acid co-treated with Glycodeoxycholic Acid co-treated with Glycocholic Acid] results in decreased expression of GSTA3 mRNA (PMID 33819548)
- [nefazodone co-treated with Glycochenodeoxycholic Acid co-treated with Deoxycholic Acid co-treated with Chenodeoxycholic Acid co-treated with Glycodeoxycholic Acid co-treated with Glycocholic Acid] results in decreased expression of GSTA3 mRNA (PMID 32152650)
- [Glycochenodeoxycholic Acid co-treated with Deoxycholic Acid co-treated with Chenodeoxycholic Acid co-treated with Glycodeoxycholic Acid co-treated with Glycocholic Acid co-treated with 6-hydroxy-5-((p- sulfophenyl)azo)-2-naphthalenesulfonic acid disodium salt] results in increased expression of GSTA4 mRNA (PMID 33819548)
- [Glycochenodeoxycholic Acid co-treated with Deoxycholic Acid co-treated with Chenodeoxycholic Acid co-treated with Glycodeoxycholic Acid co-treated with Glycocholic Acid co-treated with Acetaminophen] results in decreased expression of GSTA4 mRNA (PMID 33819548)
- [Glycochenodeoxycholic Acid co-treated with Deoxycholic Acid co-treated with Chenodeoxycholic Acid co-treated with Glycodeoxycholic Acid co-treated with Glycocholic Acid co-treated with Tartrazine] results in decreased expression of GSTA4 mRNA (PMID 33819548)
- [Cyclosporine co-treated with Glycochenodeoxycholic Acid co-treated with Deoxycholic Acid co-treated with Chenodeoxycholic Acid co-treated with Glycodeoxycholic Acid co-treated with Glycocholic Acid] results in decreased expression of GSTK1 mRNA (PMID 32152650)
